Relations of Homo sapiens FYCO1 in Comparative Toxicogenomics Database, through Pathway Commons

FYCO1 is affected by 17beta-estradiol [PMID 23019147]; Arsenic Trioxide [PMID 25419056]; Bisphenol B [PMID 34186270]; Cuprizon [PMID 34122009]; Enterolactone [PMID 19167446]; FR900359 [PMID 37730182]; Lactic Acid [PMID 30851411]; Licochalcone B [PMID 33647349]; N(alpha)-methyl-L-tryptophan [PMID 31054353]; acrolein [PMID 32699268]; acrylamide [PMID 28959563, 32763439]; aflatoxin B1 [PMID 27153756]; alpha-pinene [PMID 32699268]; benzatropine [PMID 34122009]; benzo[a]pyrene [PMID 27901495]; bisphenol A [PMID 26063408, 29275510, 33221593]; bisphenol F [PMID 31601247, 34186270]; cannabidiol [PMID 34122009]; cisplatin [PMID 27392435]; copper(II) sulfate [PMID 19549813]; coumestrol [PMID 19167446]; dexamethasone [PMID 25047013]; dicrotophos [PMID 28302478]; fulvestrant [PMID 31601247]; ivermectin [PMID 32959892].
FYCO1 is affected by ketoconazole [PMID 36621641]; methylmercury chloride [PMID 28001369]; ozone [PMID 32699268]; paracetamol [PMID 21420995]; perfluorohexanesulfonic acid [PMID 25812627]; perfluorononanoic acid [PMID 25812627]; perfluorooctanoic acid [PMID 25812627]; rotenone [PMID 29955902]; sunitinib [PMID 31533062]; tert-butyl hydroperoxide [PMID 15336504]; urethane [PMID 28818685]; valproic acid [PMID 23179753, 27188386]; volatile organic compound [PMID 32699268].